Curated chemical-gene interactions, Comparative Toxicogenomics Database
Organism: Gymnogyps californianus

The compound results in increased expression of mRNA:
- ESR1, ESR2 (PMID 26372180)

Compound: Estriol (MeSH D004964)
